Relations of Homo sapiens SRRM2-AS1 in Comparative Toxicogenomics Database, through Pathway Commons

SRRM2-AS1 is affected by (+)-catechin [PMID 24763279]; tebuconazole [PMID 30458266]; valproic acid [PMID 29154799].